Illustration of the NFKB pathway
Autoimmune lymphoproliferative immunodeficiencies (ALPID) in childhood: breakdown of immune homeostasis and immune dysregulation. Vasil Toskov, et al. Mol Cell Pediatr. 2023 Dec;10(NA):11. PMC10499775, F4

Illustration of the NF-κB pathway. The NF-κB1 transcriptional factor (p50 and its precursor p105) is active upon dimerization (p50:p65) in the cytosol. At rest, NF-κB dimers are bound to inhibitory IκB proteins. After activation (here via PRR signaling), IκB proteins are phosphorylated by the IκB kinase (IKK) complex, which releases the NF-κB dimers. p65-containing heterodimers can then translocate into the nucleus and regulate gene expression. Heterozygous loss-of-function mutations in NFKB1 are associated with reduced protein levels of the p105 and/or p50 subunit and lead to the development of a complex immunodeficiency

Candidate Homo sapiens genes, from OCR of the figure and alias matching: NECTIN1, NR1I2, ATP6AP2, CDH13, SCYL1, IKBKG, CHUK, IKBKB, IKBKE, TBK1, CD40, ARHGEF7, ASCC1, H3P40, RELA, SYT1, GORASP1, WNK1
